# RBM23
Organism: Homo sapiens
Identifier: Q86U06
Protein name: Probable RNA-binding protein 23

Regulation collected from pathway and interaction resources:
1. FOXP3 (Forkhead box protein P3) regulates transcription of RBM23 [HTRIdb; PMID 20554955]
2. Binding partners, no direction known: CEP126 [HPRD, SPIKE; PMID 16169070, 17145710]; GTF3C1 [HPRD, SPIKE; PMID 16169070]; MED31 [HPRD, SPIKE; PMID 16169070]; POLA2 [HPRD, SPIKE; PMID 16169070]; PRMT5 [IntAct, Lit-BM-17; PMID 22365833, 23455924]; PTN [HPRD, SPIKE; PMID 16169070, 16713569]; RPA1 [HPRD, SPIKE; PMID 16169070]; SRPK2 [HINT, InnateDB, IntAct, Lit-BM-17; PMID 23602568, 33961781, 22365833]; TUBA4A [HPRD, SPIKE; PMID 16169070]

Intercellular roles and location: intracellular